Text mining of the figure suggests these Homo sapiens genes: TAM, STAT3, SELP, SELE

Caption: The mechanism of BU inhibiting tumor microenvironment-mediated angiogenesis
Paper: Bufalin suppresses tumour microenvironment-mediated angiogenesis by inhibiting the STAT3 signalling pathway. Kai Fang, et al. J Transl Med. 2021;19:383. PMC8424978, F7
Pathway figure: Bufalin suppresses tumour microenvironment-mediated angiogenesis by inhibiting the STAT3 signalling pathway
